NRP1-VEGF121 complex
Homo sapiens, CORUM

In contrast to former publications (PMID:10991952), both isoforms of VEGFA, VEGF(165) and VEGF(121), bind to NRP1. However, only VEGF165 is sufficient to promote complex formation between VEGFR2 and NRP1, suggesting that VEGF121 may signal through NRP1 independently of VEGFR2. VEGF121 is a splice variant of VEGFA.

Synonyms: NRP1-VEGF-A121 complex
Functions: angiogenesis; blood vessel development; vasculature development; vascular endothelial growth factor signaling pathway
Purification: surface plasmon resonance
Reference: PMID 17575273

Subunits (2):
- NRP1 (neuropilin 1): Neuropilin-1
- VEGFA (vascular endothelial growth factor A): Vascular endothelial growth factor A, long form
